HIV-2 virus Vpx protein inhibits STING1 ability to activate NF-kappa-B signaling (HIV-2 and Human).
GO-CAM causal activity model. Organism: Homo sapiens, Human immunodeficiency virus type 2 (ISOLATE BEN).

Activities in causal order:
1. molecular function inhibitor activity, enabled by vpx [direct assay: PMID 31659299]
   input: STING1 [PMID 31659299]
   part of: symbiont-mediated suppression of host NF-kappaB cascade [PMID 31659299]
   directly negatively regulates (-) step 2 (STING1 signaling adaptor activity) [direct assay: PMID 41747053]

2. signaling adaptor activity, enabled by STING1 [direct assay: PMID 40973797, PMID 41747053]
   input: TRAF6 [PMID 40973797, PMID 41747053]
   occurs in: endolysosome membrane [PMID 40973797]
   part of: positive regulation of canonical NF-kappaB signal transduction (part of antiviral innate immune response) [PMID 40973797, PMID 41747053]
   directly positively regulates (+) step 3 (TRAF6 ubiquitin-ubiquitin ligase activity) [direct assay: PMID 40973797, PMID 41747053]

3. ubiquitin-ubiquitin ligase activity, enabled by TRAF6 [direct assay: PMID 27746020]
   part of: protein K63-linked ubiquitination (part of protein branched polyubiquitination (part of positive regulation of canonical NF-kappaB signal transduction)) [PMID 27746020]
   provides input for step 4 (HUWE1 ubiquitin protein ligase activity) [direct assay: PMID 27746020]

4. ubiquitin protein ligase activity, enabled by HUWE1 [direct assay: PMID 27746020]
   part of: protein K48-linked ubiquitination (part of protein branched polyubiquitination (part of positive regulation of canonical NF-kappaB signal transduction)) [PMID 27746020]
   provides input for step 5 (TAB2 K63-linked polyubiquitin modification-dependent protein binding) [direct assay: PMID 27746020]

5. K63-linked polyubiquitin modification-dependent protein binding, enabled by TAB2 [direct assay: PMID 15327770]
   part of: positive regulation of canonical NF-kappaB signal transduction (part of defense response to bacterium) [PMID 15327770]
   directly positively regulates (+) step 6 (MAP3K7 protein serine/threonine kinase activity) [direct assay: PMID 15327770]

6. protein serine/threonine kinase activity, enabled by MAP3K7 [direct assay: PMID 11460167]
   input: IKBKB [PMID 11460167]
   part of: positive regulation of canonical NF-kappaB signal transduction (part of defense response to bacterium) [PMID 11460167]
   directly positively regulates (+) step 7 (IKBKB IkappaB kinase activity) [direct assay: PMID 11460167]

7. IkappaB kinase activity, enabled by IKBKB [direct assay: PMID 9346484]
   input: NFKBIA [PMID 9346484]
   occurs in: cytoplasm [PMID 9804806]
   part of: positive regulation of canonical NF-kappaB signal transduction [PMID 9346484]
   indirectly negatively regulates (-) step 8 (NFKBIA protein sequestering activity) [direct assay: PMID 9346484]

8. protein sequestering activity, enabled by NFKBIA [direct assay: PMID 1493333]
   input: RELA [PMID 1493333]; NFKB1 [PMID 1493333]
   occurs in: cytoplasm [PMID 1493333]
   part of: negative regulation of canonical NF-kappaB signal transduction [PMID 25038658]
   directly negatively regulates (-) step 10 (NFKB1 DNA-binding transcription factor activity) [direct assay: PMID 1493333]; step 9 (RELA DNA-binding transcription factor activity) [direct assay: PMID 1493333]

9. DNA-binding transcription factor activity, enabled by RELA [direct assay: PMID 12048232]
   occurs in: chromatin [PMID 8413223]
   part of: canonical NF-kappaB signal transduction [PMID 1406630]

10. DNA-binding transcription factor activity, enabled by NFKB1 [direct assay: PMID 17426251]
   occurs in: chromatin [PMID 8413223]
   part of: canonical NF-kappaB signal transduction [PMID 34721373]

Gene products: HUWE1, IKBKB, MAP3K7, NFKB1, NFKBIA, RELA, STING1, TAB2, TRAF6, vpx